A KEGG ortholog group

## Pathways
  Dorso-ventral axis formation (map04320)

## Functional classification
  KEGG Orthology (KO) > Brite Hierarchies > Protein families: genetic information processing > Chromosome and associated proteins
  Chromosome and associated proteins > Eukaryotic type > Gene silencing > RISC (RNA-induced silencing complex)
  Chromosome and associated proteins > Eukaryotic type > Gene silencing > piRNA pathway

Name of this ortholog: aubergine
KEGG ortholog K02156
Symbol: AUB, PIWI

## Genes in model organisms
  Homo sapiens (human): PIWIL4, PIWIL3, PIWIL2, PIWIL1
  Mus musculus (house mouse): Piwil4, Piwil2, Piwil1
  Drosophila melanogaster (fruit fly): 3L:23554593..>23689640 AGO3, piwi, aub
  Caenorhabditis elegans (nematode): prg-1
  Rattus norvegicus (rat): Piwil2, Piwil1, Piwil4
  Danio rerio (zebrafish): piwil1, piwil2

## References
  Qiao D et al. Molecular characterization of hiwi, a human member of the piwi gene family whose overexpression is correlated to seminomas. Oncogene 21:3988-99 (2002) doi:10.1038/sj.onc.1205505
  Kirino Y et al. Arginine methylation of Piwi proteins catalysed by dPRMT5 is required for Ago3 and Aub stability. Nat Cell Biol 11:652-8 (2009) doi:10.1038/ncb1872
